Organism: Zea_mays
Source: GreenCells
Tissue: shoot apex

Published markers (1):
- Zm00001d020941: tsh4; pcmdb

Cell type: bract, shoot apex
